montelukast
Homo sapiens, Comparative Toxicogenomics Database, MeSH C093875

Montelukast results in decreased activity of protein:
- CYP1A1, CYP1B1 (PMID 33814510)
- CYP2C8 (PMID 15601807)
- PON1 (PMID 31581362)

Montelukast results in increased expression of protein:
- CASP3, FAS (PMID 14633444)

Montelukast results in decreased expression of mRNA:
- IL5 (PMID 14619337)

Montelukast results in increased activity of protein:
- NR1H4 (PMID 22414727)

Montelukast results in decreased expression of protein:
- RNASE3 (PMID 10588996)

Interactions in context:
- ABCC1 gene SNP affects the susceptibility to montelukast (PMID 16293801)
- montelukast inhibits the reaction [ABCC2 protein results in increased export of calcein AM] (PMID 19952419)
- montelukast inhibits the reaction [ABCC2 protein results in increased export of Paclitaxel] (PMID 19952419)
- montelukast inhibits the reaction [ABCC2 protein results in increased export of Saquinavir] (PMID 19952419)
- AGT polymorphism affects the susceptibility to montelukast (PMID 21624492)
- ALOX5 gene SNP affects the susceptibility to montelukast (PMID 16293801)
- montelukast inhibits the reaction [CCL2 protein results in increased abundance of Calcium] (PMID 16771778)
- [montelukast co-treated with Cetirizine] results in decreased expression of CXCL8 protein (PMID 15061398)
- [montelukast co-treated with desloratadine] results in decreased expression of CXCL8 protein (PMID 15061398)
- montelukast inhibits the reaction [[Uridine Diphosphate metabolite results in increased activity of CYSLTR1 protein] which results in increased expression of CXCL8 protein] (PMID 20083671)
- CYP2C8 protein results in increased metabolism of montelukast (PMID 19309152)
- alpha-pentyl-3-(2-quinolinylmethoxy)benzenemethanol inhibits the reaction [montelukast binds to and results in decreased activity of CYSLTR1 protein] (PMID 14718577)
- montelukast binds to and results in decreased activity of CYSLTR1 protein (PMID 10851239, 11006272, 12853847)
- montelukast inhibits the reaction [Leukotriene D4 binds to and results in increased activity of CYSLTR1 protein] (PMID 10391245, 14718577, 18651869)
- montelukast inhibits the reaction [[Leukotriene D4 binds to and results in increased activity of CYSLTR1 protein] which results in increased abundance of Calcium] (PMID 10462554, 12853847, 20083671)
- montelukast inhibits the reaction [Leukotriene D4 binds to CYSLTR1 protein] (PMID 11996896)
- montelukast inhibits the reaction [Leukotriene E4 binds to and results in increased activity of CYSLTR1 protein] (PMID 9620942)
- montelukast inhibits the reaction [[Uridine Diphosphate binds to and results in increased activity of CYSLTR1 protein] which results in increased abundance of Calcium] (PMID 20083671)
- montelukast binds to and results in decreased activity of CYSLTR2 protein (PMID 10851239)
- montelukast inhibits the reaction [Leukotriene D4 binds to CYSLTR2 protein] (PMID 10851239)
- montelukast inhibits the reaction [Leukotriene D4 results in increased secretion of [IL12A protein binds to IL12B protein]] (PMID 19118273)
- [montelukast co-treated with Cetirizine] results in decreased expression of IL5 protein (PMID 15061398)
- [montelukast co-treated with desloratadine] results in decreased expression of IL5 protein (PMID 15061398)
- montelukast inhibits the reaction [Leukotriene D4 results in increased secretion of IL6 protein] (PMID 19118273)
- LTA4H gene SNP affects the susceptibility to montelukast (PMID 16293801)
- LTC4S gene SNP affects the susceptibility to montelukast (PMID 16293801)
- montelukast inhibits the reaction [Leukotriene D4 results in increased secretion of TNF protein] (PMID 19118273)

Effects on cell and tissue processes:
- montelukast results in increased apoptotic process, in Blood, Lymphocytes (PMID 14633444)
- montelukast results in increased apoptotic process, in Blood, Eosinophils (PMID 14633444)
- montelukast results in increased apoptotic process, in Blood, Neutrophils (PMID 14633444)
- [montelukast results in increased negative regulation of oxidoreductase activity] which results in decreased biliverdin reductase (NAD(P)+) activity, in HL-60 Cells (PMID 31356851)
- montelukast results in increased negative regulation of cell population proliferation, in HL-60 Cells (PMID 31356851)
- [montelukast results in increased susceptibility to N-methyl-4-aminoantipyrine] which results in increased negative regulation of cell population proliferation, in HL-60 Cells (PMID 31356851)
- montelukast results in increased negative regulation of oxidoreductase activity, in HL-60 Cells (PMID 31356851)
- montelukast results in increased positive regulation of apoptotic process, in HL-60 Cells (PMID 31356851)
- [montelukast results in increased susceptibility to Hemin] which results in increased positive regulation of apoptotic process, in HL-60 Cells (PMID 31356851)
- [montelukast results in increased susceptibility to N-methyl-4-aminoantipyrine] which results in increased positive regulation of apoptotic process, in HL-60 Cells (PMID 31356851)
- montelukast analog results in increased positive regulation of cell death, in Lymphocytes (PMID 26205398)
- [Tretinoin results in increased positive regulation of neutrophil differentiation] which results in decreased susceptibility to montelukast, in HL-60 Cells (PMID 31356851)
- montelukast results in decreased xenobiotic metabolic process, in Sf9 Cells (PMID 33253783)
- [montelukast results in decreased xenobiotic metabolic process] which results in decreased metabolism of sudoxicam, in Sf9 Cells (PMID 33253783)
- [[montelukast results in decreased xenobiotic metabolic process] which results in decreased metabolism of sudoxicam] which results in decreased chemical synthesis of Glyoxal, in Sf9 Cells (PMID 33253783)
